Pathway figure: Crosstalk between MSCs and immune cells in the initial phase of tissue injury
Paper: The Cross-Talk between Mesenchymal Stem Cells and Immune Cells in Tissue Repair and Regeneration. Carl Randall Harrell, et al. Int J Mol Sci. 2021 Mar;22(5):2472. PMC7957490, Figure 1
Text mining of the figure suggests these Homo sapiens genes: AN, CCL2, CCL3, CXCL2, MSC, CCL5, CXCL12, MIF

Caption: The crosstalk between MSCs and immune cells in the initial phase of tissue injury. Immediately upon tissue injury, resident MSCs become activated by microbial pathogens and/or by alarmins released from injured cells. Activated MSCs produce monocyte-attracting chemokines (CCL2, CCL3, CXCL2, CCL12) which recruit circulating monocytes to the site of injury and inflammation. Tissue resident macrophages and recruited monocytes obtain pro-inflammatory (M1) phenotype upon phagocytosis of microbial pathogens and apoptotic cells. M1 macrophages/monocytes produce CCL5, CCL2, CXCL12, IL-8 which activate JNK-dependent signaling pathway in resident MSCs, inducing their conversion in inflammatory (MSC1) cells. MSC1 secrete anti-viral cytokines (IFN-α and IFN-β) that up-regulate cytotoxicity of NK cells and enhance NK cell-dependent elimination of infected cells. Additionally, MSC1, in an IL-8- and MIF-dependent manner, enhance the phagocytic ability of neutrophils and macrophages, enabling the efficient removal of apoptotic cells, necrotic tissue and cellular debris. Abbreviations: mesenchymal stem cells (MSCs), C–C motif chemokine ligand (CCL), C-X-C motif chemokine ligand (CXC), c-JunNH2-terminal kinase (JNK), macrophage migration inhibitory factor (MIF), natural killer (NK) cells, interleukin-8 (IL-8), interferon alpha (IFN-α), interferon beta (IFN-β).
